Pathway figure: Oncogenic BRAF signaling: The mutated BRAF, constitutively activates MEK and ERK phosphorylation and pathway activation which at the signals cell proliferation
Paper: Clinical Trials in Management of Anaplastic Thyroid Carcinoma; Progressions and Set Backs: A Systematic Review. Behrouz Salehian, et al. Int J Endocrinol Metab. 2019 Jan;17(1):e67759. PMC6408732, Figure 3
Text mining of the figure suggests these Homo sapiens genes: MAPK1, HRAS, BRAF, NRAS, MAP2K1, MAP2K2, MAPK3, KRAS

Caption: Oncogenic BRAF signaling: The mutated BRAF, constitutively activates MEK and ERK phosphorylation and pathway activation which at the signals cell proliferation. Inhibition of MEK pathway by trematinib (blue arrow T) and blockage of mutated BRAF by dabrafenib (green arrow D) suppresses constituve action of the mutated BRAF, further inhibiting at two levels the molecule-pathological pathway. Abbreviations: MEK, mitogen-activated extracellular signal-regulated kinase; ERK, extracellular signal-related kinase.
